IL6 (part 1 of 2)
Organism: Homo sapiens
Identifier: P05231
Protein name: Interleukin-6

Regulation collected from pathway and interaction resources:
1. RELA (Transcription factor p65) activates IL6 [HINT, Wang; PMID 19122653, 20457835, 21602809, 22096605]
2. PTHLH (Parathyroid hormone-related protein) activates IL6 [HPRD, SPIKE, Wang; PMID 12000745, 16189514]
3. CREB1 (Cyclic AMP-responsive element-binding protein 1) activates IL6 [SPIKE; PMID 21084670]
4. CRP (C-reactive protein) activates IL6 [InnateDB, Wang; PMID 14656210]
5. OSM (Oncostatin-M) activates IL6 [DIP, Wang; PMID 10681548]
6. SRF (Serum response factor) activates IL6 [SIGNOR; PMID 22225874]
7. Signalling regulators without a cited paper, each activates IL6: ADCYAP1, ADIPOQ, ADM, ADORA2B, ATF2, CALCA, CCL2, CD4, CD40, CLEC7A, CNTF, CRH, CTF1, EDN1, EPO, FGF13, FGFR3, FOS, FOSL1, HSPD1, IFNA1, IFNG, IL12B, IL12RB1, IL17A, IL1A, IL1B, IL2, IL23A, IL23R, IL4, IRF5, JAK2, LGALS3, LIF, LPAR1, LPAR2, LPAR3, MAPK8, MNX1, PTH, RACGAP1, RBFOX2, RLN1, SAA1, SOCS3, STAT3, SUCLA2, TGFB2, THPO, TLR2, TLR4, TNF, TYK2, VEGFA, VIP, XIAP [Wang]; IL11, PTK2 [Cui2007, Wang]; JUN [KEGG, Wang]; NFKB1 [Cui2007, KEGG, Wang]; NFKB1+RELA [KEGG-MEDICUS]
8. Signalling regulators without a cited paper, each inhibits IL6: CD37, EP300, FN1, JUNB, LTF, MZB1, NR3C1, PTPN2, PTPRE, SNAP25, VCAM1 [Wang]
9. NFKB1 complex induces transcription of IL6 [CytReg, DoRothEA-A, ExTRI, GEREDB, GOA, NTNU.Curated, SIGNOR, TFactS, TRRUST; PMID 10189357, 10202034, 10226093, 10329846, 10373597, 10405202, 10435001, 10469356, 10542237, 10542243, 10567414, 10569191, 10760263, 10801769, 10823821, 10903137, 10963848, 10975857, 11007957, 11028561, 11058167, 11097836, 11098847, 11120852, 11327783, 11431008, 11459775, 11491660, 11504280, 11564778, 11594800, 11774033, 11886848, 11919083, 11975924, 12010802, 12039983, 12058956, 12131369, 12176740, 12177065, 12297725, 12626566, 12672795, 12727841, 12748173, 12887736, 12960348, 1332971, 1421375, 1427600, 14532843, 14600152, 14689584, 14976218, 15013753, 15158360, 15226358, 15241416, 15389813, 15467434, 15498875, 15517885, 15604306, 15611045, 15756023, 15833852, 16043358, 16112536, 16166627, 16273337, 1644898, 16960103, 16984731, 17040605, 17196927, 17332680, 17350185, 17395587, 17490702, 17495236, 17513725, 17532054, 17541600, 17692882, 17698652, 17766920, 17932106, 17982049, 18057724, 18061164, 18243142, 18310089, 18483242, 18502099, 18515365, 18639630, 18942706, 18996370, 19122653, 19124729, 19164127, 19363165, 19469019, 19687301, 19703987, 19707556, 19825524, 19851467, 19966855, 20066113, 20100571, 20221401, 20351184, 20371366, 20457835, 20511231, 20534538, 20650996, 20696864, 20797623, 20935672, 20974955, 21069809, 21098092, 21104991, 21106671, 21131967, 21278793, 21518763, 21537341, 21810609, 21983868, 21994466, 21996739, 22021035, 22069318, 22105366, 22547075, 22558159, 22578249, 22661093, 23262029, 23335080, 23386688, 23595969, 23857586, 23874122, 24012417, 2405250, 24129565, 24337575, 24453276, 24664372, 24676671, 25549935, 25888873, 26596471, 27211851, 27337441, 27371733, 27413250, 28270510, 7499267, 7651415, 7876168, 7949164, 8134378, 8234276, 8258457, 8290595, 8562936, 8596143, 8630409, 8679226, 8725624, 8752656, 8786324, 8824277, 8970971, 9182853, 9199307, 9199508, 9221754, 9312180, 9378980, 9394833, 9452444, 9516466, 9523851, 9651185, 9660769, 9661072]
10. NFKB1+NFKB2 complex induces transcription of IL6 [CytReg, DoRothEA-A, ExTRI, GEREDB, GOA, NTNU.Curated, SIGNOR, TFactS, TRRUST; PMID 10189357, 10202034, 10226093, 10329846, 10373597, 10405202, 10435001, 10469356, 10542237, 10542243, 10567414, 10569191, 10760263, 10801769, 10823821, 10903137, 10963848, 10975857, 11007957, 11028561, 11058167, 11097836, 11098847, 11120852, 11327783, 11431008, 11459775, 11491660, 11504280, 11564778, 11594800, 11774033, 11886848, 11919083, 11975924, 12010802, 12039983, 12058956, 12131369, 12176740, 12177065, 12297725, 12626566, 12672795, 12727841, 12748173, 12887736, 12960348, 1332971, 1421375, 1427600, 14532843, 14600152, 14689584, 14976218, 15013753, 15158360, 15226358, 15241416, 15389813, 15467434, 15498875, 15517885, 15604306, 15611045, 15756023, 15833852, 16043358, 16112536, 16166627, 16273337, 1644898, 16960103, 16984731, 17040605, 17196927, 17332680, 17350185, 17395587, 17490702, 17495236, 17513725, 17532054, 17541600, 17692882, 17698652, 17766920, 17932106, 17982049, 18057724, 18061164, 18243142, 18310089, 18483242, 18502099, 18515365, 18639630, 18942706, 18996370, 19122653, 19124729, 19164127, 19363165, 19469019, 19687301, 19703987, 19707556, 19825524, 19851467, 19966855, 20066113, 20100571, 20221401, 20351184, 20371366, 20457835, 20511231, 20534538, 20650996, 20696864, 20797623, 20935672, 20974955, 21069809, 21098092, 21104991, 21106671, 21131967, 21278793, 21518763, 21537341, 21810609, 21983868, 21994466, 21996739, 22021035, 22069318, 22105366, 22547075, 22558159, 22578249, 22661093, 23262029, 23335080, 23386688, 23595969, 23857586, 23874122, 24012417, 2405250, 24129565, 24337575, 24453276, 24664372, 24676671, 25549935, 25888873, 26596471, 27211851, 27337441, 27371733, 27413250, 28270510, 7499267, 7651415, 7876168, 7949164, 8134378, 8234276, 8258457, 8290595, 8562936, 8596143, 8630409, 8679226, 8725624, 8752656, 8786324, 8824277, 8970971, 9182853, 9199307, 9199508, 9221754, 9312180, 9378980, 9394833, 9452444, 9516466, 9523851, 9651185, 9660769, 9661072]
11. NFKB1+REL complex induces transcription of IL6 [CytReg, DoRothEA-A, ExTRI, GEREDB, GOA, NTNU.Curated, SIGNOR, TFactS, TRRUST; PMID 10189357, 10202034, 10226093, 10329846, 10373597, 10405202, 10435001, 10469356, 10542237, 10542243, 10567414, 10569191, 10760263, 10801769, 10823821, 10903137, 10963848, 10975857, 11007957, 11028561, 11058167, 11097836, 11098847, 11120852, 11327783, 11431008, 11459775, 11491660, 11504280, 11564778, 11594800, 11774033, 11886848, 11919083, 11975924, 12010802, 12039983, 12058956, 12131369, 12176740, 12177065, 12297725, 12626566, 12672795, 12727841, 12748173, 12887736, 12960348, 1332971, 1421375, 1427600, 14532843, 14600152, 14689584, 14976218, 15013753, 15158360, 15226358, 15241416, 15389813, 15467434, 15498875, 15517885, 15604306, 15611045, 15756023, 15833852, 16043358, 16112536, 16166627, 16273337, 1644898, 16960103, 16984731, 17040605, 17196927, 17332680, 17350185, 17395587, 17490702, 17495236, 17513725, 17532054, 17541600, 17692882, 17698652, 17766920, 17932106, 17982049, 18057724, 18061164, 18243142, 18310089, 18483242, 18502099, 18515365, 18639630, 18942706, 18996370, 19122653, 19124729, 19164127, 19363165, 19469019, 19687301, 19703987, 19707556, 19825524, 19851467, 19966855, 20066113, 20100571, 20221401, 20351184, 20371366, 20457835, 20511231, 20534538, 20650996, 20696864, 20797623, 20935672, 20974955, 21069809, 21098092, 21104991, 21106671, 21131967, 21278793, 21518763, 21537341, 21810609, 21983868, 21994466, 21996739, 22021035, 22069318, 22105366, 22547075, 22558159, 22578249, 22661093, 23262029, 23335080, 23386688, 23595969, 23857586, 23874122, 24012417, 2405250, 24129565, 24337575, 24453276, 24664372, 24676671, 25549935, 25888873, 26596471, 27211851, 27337441, 27371733, 27413250, 28270510, 7499267, 7651415, 7876168, 7949164, 8134378, 8234276, 8258457, 8290595, 8562936, 8596143, 8630409, 8679226, 8725624, 8752656, 8786324, 8824277, 8970971, 9182853, 9199307, 9199508, 9221754, 9312180, 9378980, 9394833, 9452444, 9516466, 9523851, 9651185, 9660769, 9661072]
12. NFKB1+RELA complex induces transcription of IL6 [CytReg, DoRothEA-A, ExTRI, GEREDB, GOA, KEGG-MEDICUS, NTNU.Curated, SIGNOR, TFactS, TRRUST; PMID 10189357, 10202034, 10226093, 10329846, 10373597, 10405202, 10435001, 10469356, 10542237, 10542243, 10567414, 10569191, 10760263, 10801769, 10823821, 10903137, 10963848, 10975857, 11007957, 11028561, 11058167, 11097836, 11098847, 11120852, 11327783, 11431008, 11459775, 11491660, 11504280, 11564778, 11594800, 11774033, 11886848, 11919083, 11975924, 12010802, 12039983, 12058956, 12131369, 12176740, 12177065, 12297725, 12626566, 12672795, 12727841, 12748173, 12887736, 12960348, 1332971, 1421375, 1427600, 14532843, 14600152, 14689584, 14976218, 15013753, 15158360, 15226358, 15241416, 15389813, 15467434, 15498875, 15517885, 15604306, 15611045, 15756023, 15833852, 16043358, 16112536, 16166627, 16273337, 1644898, 16960103, 16984731, 17040605, 17196927, 17332680, 17350185, 17395587, 17490702, 17495236, 17513725, 17532054, 17541600, 17692882, 17698652, 17766920, 17932106, 17982049, 18057724, 18061164, 18243142, 18310089, 18483242, 18502099, 18515365, 18639630, 18942706, 18996370, 19122653, 19124729, 19164127, 19363165, 19469019, 19687301, 19703987, 19707556, 19825524, 19851467, 19966855, 20066113, 20100571, 20221401, 20351184, 20371366, 20457835, 20511231, 20534538, 20650996, 20696864, 20797623, 20935672, 20974955, 21069809, 21098092, 21104991, 21106671, 21131967, 21278793, 21518763, 21537341, 21810609, 21983868, 21994466, 21996739, 22021035, 22069318, 22105366, 22547075, 22558159, 22578249, 22661093, 23262029, 23335080, 23386688, 23595969, 23857586, 23874122, 24012417, 2405250, 24129565, 24337575, 24453276, 24664372, 24676671, 25549935, 25888873, 26596471, 27211851, 27337441, 27371733, 27413250, 28270510, 7499267, 7651415, 7876168, 7949164, 8134378, 8234276, 8258457, 8290595, 8562936, 8596143, 8630409, 8679226, 8725624, 8752656, 8786324, 8824277, 8970971, 9182853, 9199307, 9199508, 9221754, 9312180, 9378980, 9394833, 9452444, 9516466, 9523851, 9651185, 9660769, 9661072]
13. NFKB1+RELB complex induces transcription of IL6 [CytReg, DoRothEA-A, ExTRI, GEREDB, GOA, NTNU.Curated, SIGNOR, TFactS, TRRUST; PMID 10189357, 10202034, 10226093, 10329846, 10373597, 10405202, 10435001, 10469356, 10542237, 10542243, 10567414, 10569191, 10760263, 10801769, 10823821, 10903137, 10963848, 10975857, 11007957, 11028561, 11058167, 11097836, 11098847, 11120852, 11327783, 11431008, 11459775, 11491660, 11504280, 11564778, 11594800, 11774033, 11886848, 11919083, 11975924, 12010802, 12039983, 12058956, 12131369, 12176740, 12177065, 12297725, 12626566, 12672795, 12727841, 12748173, 12887736, 12960348, 1332971, 1421375, 1427600, 14532843, 14600152, 14689584, 14976218, 15013753, 15158360, 15226358, 15241416, 15389813, 15467434, 15498875, 15517885, 15604306, 15611045, 15756023, 15833852, 16043358, 16112536, 16166627, 16273337, 1644898, 16960103, 16984731, 17040605, 17196927, 17332680, 17350185, 17395587, 17490702, 17495236, 17513725, 17532054, 17541600, 17692882, 17698652, 17766920, 17932106, 17982049, 18057724, 18061164, 18243142, 18310089, 18483242, 18502099, 18515365, 18639630, 18942706, 18996370, 19122653, 19124729, 19164127, 19363165, 19469019, 19687301, 19703987, 19707556, 19825524, 19851467, 19966855, 20066113, 20100571, 20221401, 20351184, 20371366, 20457835, 20511231, 20534538, 20650996, 20696864, 20797623, 20935672, 20974955, 21069809, 21098092, 21104991, 21106671, 21131967, 21278793, 21518763, 21537341, 21810609, 21983868, 21994466, 21996739, 22021035, 22069318, 22105366, 22547075, 22558159, 22578249, 22661093, 23262029, 23335080, 23386688, 23595969, 23857586, 23874122, 24012417, 2405250, 24129565, 24337575, 24453276, 24664372, 24676671, 25549935, 25888873, 26596471, 27211851, 27337441, 27371733, 27413250, 28270510, 7499267, 7651415, 7876168, 7949164, 8134378, 8234276, 8258457, 8290595, 8562936, 8596143, 8630409, 8679226, 8725624, 8752656, 8786324, 8824277, 8970971, 9182853, 9199307, 9199508, 9221754, 9312180, 9378980, 9394833, 9452444, 9516466, 9523851, 9651185, 9660769, 9661072]
14. NFKB2 complex induces transcription of IL6 [CytReg, DoRothEA-A, ExTRI, GEREDB, GOA, NTNU.Curated, SIGNOR, TFactS, TRRUST; PMID 10189357, 10202034, 10226093, 10329846, 10373597, 10405202, 10435001, 10469356, 10542237, 10542243, 10567414, 10569191, 10760263, 10801769, 10823821, 10903137, 10963848, 10975857, 11007957, 11028561, 11058167, 11097836, 11098847, 11120852, 11327783, 11431008, 11459775, 11491660, 11504280, 11564778, 11594800, 11774033, 11886848, 11919083, 11975924, 12010802, 12039983, 12058956, 12131369, 12176740, 12177065, 12297725, 12626566, 12672795, 12727841, 12748173, 12887736, 12960348, 1332971, 1421375, 1427600, 14532843, 14600152, 14689584, 14976218, 15013753, 15158360, 15226358, 15241416, 15389813, 15467434, 15498875, 15517885, 15604306, 15611045, 15756023, 15833852, 16043358, 16112536, 16166627, 16273337, 1644898, 16960103, 16984731, 17040605, 17196927, 17332680, 17350185, 17395587, 17490702, 17495236, 17513725, 17532054, 17541600, 17692882, 17698652, 17766920, 17932106, 17982049, 18057724, 18061164, 18243142, 18310089, 18483242, 18502099, 18515365, 18639630, 18942706, 18996370, 19122653, 19124729, 19164127, 19363165, 19469019, 19687301, 19703987, 19707556, 19825524, 19851467, 19966855, 20066113, 20100571, 20221401, 20351184, 20371366, 20457835, 20511231, 20534538, 20650996, 20696864, 20797623, 20935672, 20974955, 21069809, 21098092, 21104991, 21106671, 21131967, 21278793, 21518763, 21537341, 21810609, 21983868, 21994466, 21996739, 22021035, 22069318, 22105366, 22547075, 22558159, 22578249, 22661093, 23262029, 23335080, 23386688, 23595969, 23857586, 23874122, 24012417, 2405250, 24129565, 24337575, 24453276, 24664372, 24676671, 25549935, 25888873, 26596471, 27211851, 27337441, 27371733, 27413250, 28270510, 7499267, 7651415, 7876168, 7949164, 8134378, 8234276, 8258457, 8290595, 8562936, 8596143, 8630409, 8679226, 8725624, 8752656, 8786324, 8824277, 8970971, 9182853, 9199307, 9199508, 9221754, 9312180, 9378980, 9394833, 9452444, 9516466, 9523851, 9651185, 9660769, 9661072]
15. NFKB2+REL complex induces transcription of IL6 [CytReg, DoRothEA-A, ExTRI, GEREDB, GOA, NTNU.Curated, SIGNOR, TFactS, TRRUST; PMID 10189357, 10202034, 10226093, 10329846, 10373597, 10405202, 10435001, 10469356, 10542237, 10542243, 10567414, 10569191, 10760263, 10801769, 10823821, 10903137, 10963848, 10975857, 11007957, 11028561, 11058167, 11097836, 11098847, 11120852, 11327783, 11431008, 11459775, 11491660, 11504280, 11564778, 11594800, 11774033, 11886848, 11919083, 11975924, 12010802, 12039983, 12058956, 12131369, 12176740, 12177065, 12297725, 12626566, 12672795, 12727841, 12748173, 12887736, 12960348, 1332971, 1421375, 1427600, 14532843, 14600152, 14689584, 14976218, 15013753, 15158360, 15226358, 15241416, 15389813, 15467434, 15498875, 15517885, 15604306, 15611045, 15756023, 15833852, 16043358, 16112536, 16166627, 16273337, 1644898, 16960103, 16984731, 17040605, 17196927, 17332680, 17350185, 17395587, 17490702, 17495236, 17513725, 17532054, 17541600, 17692882, 17698652, 17766920, 17932106, 17982049, 18057724, 18061164, 18243142, 18310089, 18483242, 18502099, 18515365, 18639630, 18942706, 18996370, 19122653, 19124729, 19164127, 19363165, 19469019, 19687301, 19703987, 19707556, 19825524, 19851467, 19966855, 20066113, 20100571, 20221401, 20351184, 20371366, 20457835, 20511231, 20534538, 20650996, 20696864, 20797623, 20935672, 20974955, 21069809, 21098092, 21104991, 21106671, 21131967, 21278793, 21518763, 21537341, 21810609, 21983868, 21994466, 21996739, 22021035, 22069318, 22105366, 22547075, 22558159, 22578249, 22661093, 23262029, 23335080, 23386688, 23595969, 23857586, 23874122, 24012417, 2405250, 24129565, 24337575, 24453276, 24664372, 24676671, 25549935, 25888873, 26596471, 27211851, 27337441, 27371733, 27413250, 28270510, 7499267, 7651415, 7876168, 7949164, 8134378, 8234276, 8258457, 8290595, 8562936, 8596143, 8630409, 8679226, 8725624, 8752656, 8786324, 8824277, 8970971, 9182853, 9199307, 9199508, 9221754, 9312180, 9378980, 9394833, 9452444, 9516466, 9523851, 9651185, 9660769, 9661072]
16. NFKB2+RELA complex induces transcription of IL6 [CytReg, DoRothEA-A, ExTRI, GEREDB, GOA, NTNU.Curated, SIGNOR, TFactS, TRRUST; PMID 10189357, 10202034, 10226093, 10329846, 10373597, 10405202, 10435001, 10469356, 10542237, 10542243, 10567414, 10569191, 10760263, 10801769, 10823821, 10903137, 10963848, 10975857, 11007957, 11028561, 11058167, 11097836, 11098847, 11120852, 11327783, 11431008, 11459775, 11491660, 11504280, 11564778, 11594800, 11774033, 11886848, 11919083, 11975924, 12010802, 12039983, 12058956, 12131369, 12176740, 12177065, 12297725, 12626566, 12672795, 12727841, 12748173, 12887736, 12960348, 1332971, 1421375, 1427600, 14532843, 14600152, 14689584, 14976218, 15013753, 15158360, 15226358, 15241416, 15389813, 15467434, 15498875, 15517885, 15604306, 15611045, 15756023, 15833852, 16043358, 16112536, 16166627, 16273337, 1644898, 16960103, 16984731, 17040605, 17196927, 17332680, 17350185, 17395587, 17490702, 17495236, 17513725, 17532054, 17541600, 17692882, 17698652, 17766920, 17932106, 17982049, 18057724, 18061164, 18243142, 18310089, 18483242, 18502099, 18515365, 18639630, 18942706, 18996370, 19122653, 19124729, 19164127, 19363165, 19469019, 19687301, 19703987, 19707556, 19825524, 19851467, 19966855, 20066113, 20100571, 20221401, 20351184, 20371366, 20457835, 20511231, 20534538, 20650996, 20696864, 20797623, 20935672, 20974955, 21069809, 21098092, 21104991, 21106671, 21131967, 21278793, 21518763, 21537341, 21810609, 21983868, 21994466, 21996739, 22021035, 22069318, 22105366, 22547075, 22558159, 22578249, 22661093, 23262029, 23335080, 23386688, 23595969, 23857586, 23874122, 24012417, 2405250, 24129565, 24337575, 24453276, 24664372, 24676671, 25549935, 25888873, 26596471, 27211851, 27337441, 27371733, 27413250, 28270510, 7499267, 7651415, 7876168, 7949164, 8134378, 8234276, 8258457, 8290595, 8562936, 8596143, 8630409, 8679226, 8725624, 8752656, 8786324, 8824277, 8970971, 9182853, 9199307, 9199508, 9221754, 9312180, 9378980, 9394833, 9452444, 9516466, 9523851, 9651185, 9660769, 9661072]
17. NFKB2+RELB complex induces transcription of IL6 [CytReg, DoRothEA-A, ExTRI, GEREDB, GOA, NTNU.Curated, SIGNOR, TFactS, TRRUST; PMID 10189357, 10202034, 10226093, 10329846, 10373597, 10405202, 10435001, 10469356, 10542237, 10542243, 10567414, 10569191, 10760263, 10801769, 10823821, 10903137, 10963848, 10975857, 11007957, 11028561, 11058167, 11097836, 11098847, 11120852, 11327783, 11431008, 11459775, 11491660, 11504280, 11564778, 11594800, 11774033, 11886848, 11919083, 11975924, 12010802, 12039983, 12058956, 12131369, 12176740, 12177065, 12297725, 12626566, 12672795, 12727841, 12748173, 12887736, 12960348, 1332971, 1421375, 1427600, 14532843, 14600152, 14689584, 14976218, 15013753, 15158360, 15226358, 15241416, 15389813, 15467434, 15498875, 15517885, 15604306, 15611045, 15756023, 15833852, 16043358, 16112536, 16166627, 16273337, 1644898, 16960103, 16984731, 17040605, 17196927, 17332680, 17350185, 17395587, 17490702, 17495236, 17513725, 17532054, 17541600, 17692882, 17698652, 17766920, 17932106, 17982049, 18057724, 18061164, 18243142, 18310089, 18483242, 18502099, 18515365, 18639630, 18942706, 18996370, 19122653, 19124729, 19164127, 19363165, 19469019, 19687301, 19703987, 19707556, 19825524, 19851467, 19966855, 20066113, 20100571, 20221401, 20351184, 20371366, 20457835, 20511231, 20534538, 20650996, 20696864, 20797623, 20935672, 20974955, 21069809, 21098092, 21104991, 21106671, 21131967, 21278793, 21518763, 21537341, 21810609, 21983868, 21994466, 21996739, 22021035, 22069318, 22105366, 22547075, 22558159, 22578249, 22661093, 23262029, 23335080, 23386688, 23595969, 23857586, 23874122, 24012417, 2405250, 24129565, 24337575, 24453276, 24664372, 24676671, 25549935, 25888873, 26596471, 27211851, 27337441, 27371733, 27413250, 28270510, 7499267, 7651415, 7876168, 7949164, 8134378, 8234276, 8258457, 8290595, 8562936, 8596143, 8630409, 8679226, 8725624, 8752656, 8786324, 8824277, 8970971, 9182853, 9199307, 9199508, 9221754, 9312180, 9378980, 9394833, 9452444, 9516466, 9523851, 9651185, 9660769, 9661072]
18. REL complex induces transcription of IL6 [CytReg, DoRothEA-A, ExTRI, GEREDB, GOA, NTNU.Curated, SIGNOR, TFactS, TRRUST; PMID 10189357, 10202034, 10226093, 10329846, 10373597, 10405202, 10435001, 10469356, 10542237, 10542243, 10567414, 10569191, 10760263, 10801769, 10823821, 10903137, 10963848, 10975857, 11007957, 11028561, 11058167, 11097836, 11098847, 11120852, 11327783, 11431008, 11459775, 11491660, 11504280, 11564778, 11594800, 11774033, 11886848, 11919083, 11975924, 12010802, 12039983, 12058956, 12131369, 12176740, 12177065, 12297725, 12626566, 12672795, 12727841, 12748173, 12887736, 12960348, 1332971, 1421375, 1427600, 14532843, 14600152, 14689584, 14976218, 15013753, 15158360, 15226358, 15241416, 15389813, 15467434, 15498875, 15517885, 15604306, 15611045, 15756023, 15833852, 16043358, 16112536, 16166627, 16273337, 1644898, 16960103, 16984731, 17040605, 17196927, 17332680, 17350185, 17395587, 17490702, 17495236, 17513725, 17532054, 17541600, 17692882, 17698652, 17766920, 17932106, 17982049, 18057724, 18061164, 18243142, 18310089, 18483242, 18502099, 18515365, 18639630, 18942706, 18996370, 19122653, 19124729, 19164127, 19363165, 19469019, 19687301, 19703987, 19707556, 19825524, 19851467, 19966855, 20066113, 20100571, 20221401, 20351184, 20371366, 20457835, 20511231, 20534538, 20650996, 20696864, 20797623, 20935672, 20974955, 21069809, 21098092, 21104991, 21106671, 21131967, 21278793, 21518763, 21537341, 21810609, 21983868, 21994466, 21996739, 22021035, 22069318, 22105366, 22547075, 22558159, 22578249, 22661093, 23262029, 23335080, 23386688, 23595969, 23857586, 23874122, 24012417, 2405250, 24129565, 24337575, 24453276, 24664372, 24676671, 25549935, 25888873, 26596471, 27211851, 27337441, 27371733, 27413250, 28270510, 7499267, 7651415, 7876168, 7949164, 8134378, 8234276, 8258457, 8290595, 8562936, 8596143, 8630409, 8679226, 8725624, 8752656, 8786324, 8824277, 8970971, 9182853, 9199307, 9199508, 9221754, 9312180, 9378980, 9394833, 9452444, 9516466, 9523851, 9651185, 9660769, 9661072]
19. RELA complex induces transcription of IL6 [CytReg, DoRothEA-A, ExTRI, GEREDB, GOA, NTNU.Curated, SIGNOR, TFactS, TRRUST; PMID 10189357, 10202034, 10226093, 10329846, 10373597, 10405202, 10435001, 10469356, 10542237, 10542243, 10567414, 10569191, 10760263, 10801769, 10823821, 10903137, 10963848, 10975857, 11007957, 11028561, 11058167, 11097836, 11098847, 11120852, 11327783, 11431008, 11459775, 11491660, 11504280, 11564778, 11594800, 11774033, 11886848, 11919083, 11975924, 12010802, 12039983, 12058956, 12131369, 12176740, 12177065, 12297725, 12626566, 12672795, 12727841, 12748173, 12887736, 12960348, 1332971, 1421375, 1427600, 14532843, 14600152, 14689584, 14976218, 15013753, 15158360, 15226358, 15241416, 15389813, 15467434, 15498875, 15517885, 15604306, 15611045, 15756023, 15833852, 16043358, 16112536, 16166627, 16273337, 1644898, 16960103, 16984731, 17040605, 17196927, 17332680, 17350185, 17395587, 17490702, 17495236, 17513725, 17532054, 17541600, 17692882, 17698652, 17766920, 17932106, 17982049, 18057724, 18061164, 18243142, 18310089, 18483242, 18502099, 18515365, 18639630, 18942706, 18996370, 19122653, 19124729, 19164127, 19363165, 19469019, 19687301, 19703987, 19707556, 19825524, 19851467, 19966855, 20066113, 20100571, 20221401, 20351184, 20371366, 20457835, 20511231, 20534538, 20650996, 20696864, 20797623, 20935672, 20974955, 21069809, 21098092, 21104991, 21106671, 21131967, 21278793, 21518763, 21537341, 21810609, 21983868, 21994466, 21996739, 22021035, 22069318, 22105366, 22547075, 22558159, 22578249, 22661093, 23262029, 23335080, 23386688, 23595969, 23857586, 23874122, 24012417, 2405250, 24129565, 24337575, 24453276, 24664372, 24676671, 25549935, 25888873, 26596471, 27211851, 27337441, 27371733, 27413250, 28270510, 7499267, 7651415, 7876168, 7949164, 8134378, 8234276, 8258457, 8290595, 8562936, 8596143, 8630409, 8679226, 8725624, 8752656, 8786324, 8824277, 8970971, 9182853, 9199307, 9199508, 9221754, 9312180, 9378980, 9394833, 9452444, 9516466, 9523851, 9651185, 9660769, 9661072]
20. RELA+RELB complex induces transcription of IL6 [CytReg, DoRothEA-A, ExTRI, GEREDB, GOA, NTNU.Curated, SIGNOR, TFactS, TRRUST; PMID 10189357, 10202034, 10226093, 10329846, 10373597, 10405202, 10435001, 10469356, 10542237, 10542243, 10567414, 10569191, 10760263, 10801769, 10823821, 10903137, 10963848, 10975857, 11007957, 11028561, 11058167, 11097836, 11098847, 11120852, 11327783, 11431008, 11459775, 11491660, 11504280, 11564778, 11594800, 11774033, 11886848, 11919083, 11975924, 12010802, 12039983, 12058956, 12131369, 12176740, 12177065, 12297725, 12626566, 12672795, 12727841, 12748173, 12887736, 12960348, 1332971, 1421375, 1427600, 14532843, 14600152, 14689584, 14976218, 15013753, 15158360, 15226358, 15241416, 15389813, 15467434, 15498875, 15517885, 15604306, 15611045, 15756023, 15833852, 16043358, 16112536, 16166627, 16273337, 1644898, 16960103, 16984731, 17040605, 17196927, 17332680, 17350185, 17395587, 17490702, 17495236, 17513725, 17532054, 17541600, 17692882, 17698652, 17766920, 17932106, 17982049, 18057724, 18061164, 18243142, 18310089, 18483242, 18502099, 18515365, 18639630, 18942706, 18996370, 19122653, 19124729, 19164127, 19363165, 19469019, 19687301, 19703987, 19707556, 19825524, 19851467, 19966855, 20066113, 20100571, 20221401, 20351184, 20371366, 20457835, 20511231, 20534538, 20650996, 20696864, 20797623, 20935672, 20974955, 21069809, 21098092, 21104991, 21106671, 21131967, 21278793, 21518763, 21537341, 21810609, 21983868, 21994466, 21996739, 22021035, 22069318, 22105366, 22547075, 22558159, 22578249, 22661093, 23262029, 23335080, 23386688, 23595969, 23857586, 23874122, 24012417, 2405250, 24129565, 24337575, 24453276, 24664372, 24676671, 25549935, 25888873, 26596471, 27211851, 27337441, 27371733, 27413250, 28270510, 7499267, 7651415, 7876168, 7949164, 8134378, 8234276, 8258457, 8290595, 8562936, 8596143, 8630409, 8679226, 8725624, 8752656, 8786324, 8824277, 8970971, 9182853, 9199307, 9199508, 9221754, 9312180, 9378980, 9394833, 9452444, 9516466, 9523851, 9651185, 9660769, 9661072]
21. RELB complex induces transcription of IL6 [CytReg, DoRothEA-A, ExTRI, GEREDB, GOA, NTNU.Curated, SIGNOR, TFactS, TRRUST; PMID 10189357, 10202034, 10226093, 10329846, 10373597, 10405202, 10435001, 10469356, 10542237, 10542243, 10567414, 10569191, 10760263, 10801769, 10823821, 10903137, 10963848, 10975857, 11007957, 11028561, 11058167, 11097836, 11098847, 11120852, 11327783, 11431008, 11459775, 11491660, 11504280, 11564778, 11594800, 11774033, 11886848, 11919083, 11975924, 12010802, 12039983, 12058956, 12131369, 12176740, 12177065, 12297725, 12626566, 12672795, 12727841, 12748173, 12887736, 12960348, 1332971, 1421375, 1427600, 14532843, 14600152, 14689584, 14976218, 15013753, 15158360, 15226358, 15241416, 15389813, 15467434, 15498875, 15517885, 15604306, 15611045, 15756023, 15833852, 16043358, 16112536, 16166627, 16273337, 1644898, 16960103, 16984731, 17040605, 17196927, 17332680, 17350185, 17395587, 17490702, 17495236, 17513725, 17532054, 17541600, 17692882, 17698652, 17766920, 17932106, 17982049, 18057724, 18061164, 18243142, 18310089, 18483242, 18502099, 18515365, 18639630, 18942706, 18996370, 19122653, 19124729, 19164127, 19363165, 19469019, 19687301, 19703987, 19707556, 19825524, 19851467, 19966855, 20066113, 20100571, 20221401, 20351184, 20371366, 20457835, 20511231, 20534538, 20650996, 20696864, 20797623, 20935672, 20974955, 21069809, 21098092, 21104991, 21106671, 21131967, 21278793, 21518763, 21537341, 21810609, 21983868, 21994466, 21996739, 22021035, 22069318, 22105366, 22547075, 22558159, 22578249, 22661093, 23262029, 23335080, 23386688, 23595969, 23857586, 23874122, 24012417, 2405250, 24129565, 24337575, 24453276, 24664372, 24676671, 25549935, 25888873, 26596471, 27211851, 27337441, 27371733, 27413250, 28270510, 7499267, 7651415, 7876168, 7949164, 8134378, 8234276, 8258457, 8290595, 8562936, 8596143, 8630409, 8679226, 8725624, 8752656, 8786324, 8824277, 8970971, 9182853, 9199307, 9199508, 9221754, 9312180, 9378980, 9394833, 9452444, 9516466, 9523851, 9651185, 9660769, 9661072]
22. REL+RELA complex induces transcription of IL6 [CytReg, DoRothEA-A, ExTRI, GEREDB, GOA, NTNU.Curated, SIGNOR, TFactS, TRRUST; PMID 10189357, 10202034, 10226093, 10329846, 10373597, 10405202, 10435001, 10469356, 10542237, 10542243, 10567414, 10569191, 10760263, 10801769, 10823821, 10903137, 10963848, 10975857, 11007957, 11028561, 11058167, 11097836, 11098847, 11120852, 11327783, 11431008, 11459775, 11491660, 11504280, 11564778, 11594800, 11774033, 11886848, 11919083, 11975924, 12010802, 12039983, 12058956, 12131369, 12176740, 12177065, 12297725, 12626566, 12672795, 12727841, 12748173, 12887736, 12960348, 1332971, 1421375, 1427600, 14532843, 14600152, 14689584, 14976218, 15013753, 15158360, 15226358, 15241416, 15389813, 15467434, 15498875, 15517885, 15604306, 15611045, 15756023, 15833852, 16043358, 16112536, 16166627, 16273337, 1644898, 16960103, 16984731, 17040605, 17196927, 17332680, 17350185, 17395587, 17490702, 17495236, 17513725, 17532054, 17541600, 17692882, 17698652, 17766920, 17932106, 17982049, 18057724, 18061164, 18243142, 18310089, 18483242, 18502099, 18515365, 18639630, 18942706, 18996370, 19122653, 19124729, 19164127, 19363165, 19469019, 19687301, 19703987, 19707556, 19825524, 19851467, 19966855, 20066113, 20100571, 20221401, 20351184, 20371366, 20457835, 20511231, 20534538, 20650996, 20696864, 20797623, 20935672, 20974955, 21069809, 21098092, 21104991, 21106671, 21131967, 21278793, 21518763, 21537341, 21810609, 21983868, 21994466, 21996739, 22021035, 22069318, 22105366, 22547075, 22558159, 22578249, 22661093, 23262029, 23335080, 23386688, 23595969, 23857586, 23874122, 24012417, 2405250, 24129565, 24337575, 24453276, 24664372, 24676671, 25549935, 25888873, 26596471, 27211851, 27337441, 27371733, 27413250, 28270510, 7499267, 7651415, 7876168, 7949164, 8134378, 8234276, 8258457, 8290595, 8562936, 8596143, 8630409, 8679226, 8725624, 8752656, 8786324, 8824277, 8970971, 9182853, 9199307, 9199508, 9221754, 9312180, 9378980, 9394833, 9452444, 9516466, 9523851, 9651185, 9660769, 9661072]

Intercellular roles and location: extracellular, intracellular, ligand, secreted
SIGNOR pathways: COVID-19 Causal Network; IL6 Signaling; Multiple sclerosis; SARS-CoV CYTOKINE STORM; SARS-CoV MAPK PERTURBATION; iCAF signaling in PDAC
NetPath pathways: Androgen receptor (AR); Interleukin-6 (IL-6)
SignaLink pathways: JAK/STAT